Organism: Homo sapiens
Source: UniProt tissue, tissue

Members (2):
FAXDC2, PITHD1

Category: Primary acute myeloid leukemia (AML) patients